A KEGG ortholog group

## Diseases
- Premature ovarian failure (H00627)
- Spermatogenic failure (H01282)

## Functional classification
- KEGG Orthology (KO) > Brite Hierarchies > Protein families: genetic information processing > Chromosome and associated proteins
- Chromosome and associated proteins > Eukaryotic type > Meiosis-specific proteins > Synaptonemal complex

The ortholog described above: protein SIX6OS1
KEGG ortholog K25705
Symbol: SIX6OS1

## Genes in model organisms
- Homo sapiens (human): C14orf39
- Mus musculus (house mouse): 4930447C04Rik
- Rattus norvegicus (rat): Six6os1
- Danio rerio (zebrafish): 110440054

## Cross-references
- GO: 0000795

## References
- Fan S et al. Homozygous mutations in C14orf39/SIX6OS1 cause non-obstructive azoospermia and premature ovarian insufficiency in humans. Am J Hum Genet 108:324-336 (2021) doi:10.1016/j.ajhg.2021.01.010
